Reaction: (5Z,13E)-(15S)-9alpha,11alpha-epidioxy-15-hydroxyprosta-5,13- dienoate D-isomerase
KEGG reaction R02266

[Equation]
Prostaglandin H2 <=> Prostaglandin D2

[Compounds]
* Prostaglandin H2 (C00427, C20H32O5)
* Prostaglandin D2 (C00696, C20H32O5)

[Substrate-product pairs]
* Prostaglandin H2 / Prostaglandin D2 (RC00672)

[Pathways]
* Arachidonic acid metabolism (map00590)
* Metabolic pathways (map01100)

[Enzymes]
* prostaglandin-D synthase (EC 5.3.99.2)

[Orthologs]
* prostaglandin-H2 D-isomerase (PTGDS, K01830): human HPGDS, PTGDS
* prostaglandin-H2 D-isomerase / glutathione transferase (HPGDS, K04097): human HPGDS

[Cross-references]
* RHEA: 10603
